Stat2 (signal transducer and activator of transcription 2)
Mus musculus, TRRUST v2

Content: regulatory links found by sentence-based text mining and checked by hand

Activated targets (2):
- Irf7 (interferon regulatory factor 7): PMID 12768031
- Pdcd1 (programmed cell death 1): PMID 18771758

Targets, direction not stated (1):
- Trp53 (transformation related protein 53): PMID 22198284
